Organism: Homo sapiens
Source: DisGeNet, disease

Members (197):
- ABCB1, ABCC1, ABCC2, ADAM8, ADIPOQ, AHR, AIFM1, ALB, ALDOB, AMBP, ANXA2, APOA1, APOE, APOH, ARG1, ARNT, ATG5, ATOH8, ATP6V1D, BAX, BDH1, BTD, C3, CADPS2, CAT, CCDC80, CCL2, CCR2, CDC25B, CDS1, CELA1, CHRM3, CLU, COL14A1, COL3A1, CP, CSF3, CTNNB1, CTSE, CXCL1, CXCL10, CYP1A2, CYP2A6, CYP2B6, CYP2C19, CYP2C9, CYP2E1, CYP3A4, CYP8B1, DGAT2
- DHFR, DHRS7, DNAJB9, DNAJC12, DSC2, ECHDC1, EDEM1, EIF2AK1, ENO1, EPHX1, ERLEC1, F2RL3, FADS1, FADS2, FASN, FCMR, FGA, FLT1, FMO3, GADD45A, GC, GCLC, GGH, GOT1, GPT, GSN, GSR, GSTM1, GSTM2, GSTM3, GSTM4, GSTP1, GSTT1, HACL1, HADHA, HAO2, HAVCR1, HLA-A, HLA-B, HLA-DQB1, HLA-DRB1, HMGB1, HMOX1, HPD, HPX, HRH2, IFNA2, IFNG, IGF1, IL11
- IL17A, IL18, IL1A, IL1B, IL1R2, IL22, IL4, IL6, ITPR1, KNG1, KRT18, LBP, LCN2, LGALS3, LRAT, LTF, MAP1LC3B, MAP3K5, MDH1, MED1, MIR17HG, MIR22HG, MMP2, MST1R, MTHFR, NAT2, NFE2L2, NFXL1, NOX4, NR1H3, NR1H4, NR1I2, NR1I3, NREP, PAN2, PCOLCE, PCYT1A, PDK4, PEX11A, PLAT, PLG, PNP, POLG, PON1, PPARA, PPTC7, PRKDC, PTF1A, PTGS2, PZP
- RBP1, RDH13, REEP5, RGN, RIPK3, S100A11, SELENBP1, SERPINA6, SERPING1, SESN2, SGF29, SLC10A7, SLC13A4, SLC22A8, SLC25A29, SLPI, SNX18, SOD1, SOD2, SOD3, SORD, SORL1, SPIN2A, SPP1, SRP72, SULT1C3, SULT1E1, SULT2B1, TAGLN2, TALDO1, TBXA2R, TCTN1, TF, TGFBR1, TMED7, TMEM117, TMEM164, TMEM38B, TNF, TTR, UBA5, UGT1A9, UNC93B1, VIM, VWF, WASL, ZDHHC23

Category: Chemical and Drug Induced Liver Injury